Uric Acid
Gallus gallus, Comparative Toxicogenomics Database, MeSH D014527

Effects on cell and tissue processes:
- [[Arsanilic Acid results in increased abundance of Arsenic] which affects urate metabolic process] which results in increased abundance of Uric Acid, in Serum (PMID 33518152)
